RHEA:10016: sinapine esterase

Enzyme classification: EC 3.1.1.49, sinapine esterase
Equation: O-sinapoylcholine + H2O = (E)-sinapate + choline + H(+)
Left side:
- O-sinapoylcholine [sinapine]: CHEBI:16353; formula C16H24NO5, charge 1; SMILES COc1cc(/C=C/C(=O)OCC[N+](C)(C)C)cc(OC)c1O
- H2O [water]: CHEBI:15377; formula H2O, charge 0; SMILES O
Right side:
- (E)-sinapate [trans-sinapate]: CHEBI:30023; formula C11H11O5, charge -1; SMILES COc1cc(/C=C/C(=O)[O-])cc(OC)c1O
- choline: CHEBI:15354; formula C5H14NO, charge 1; SMILES C[N+](C)(C)CCO
- H(+) [hydron]: CHEBI:15378; formula H, charge 1; SMILES [H+]
Reaction SMILES (left to right): COC1=CC(/C=C/C(=O)OCC[N+](C)(C)C)=CC(OC)=C1O.[H]O[H]>>COC1=CC(/C=C/C(=O)[O-])=CC(OC)=C1O.C[N+](C)(C)CCO.[H+]
Status: approved, chemically balanced.
Gene Ontology function: GO:0050285 sinapine esterase activity
Cross-references: MetaCyc SINAPINE-ESTERASE-RXN; KEGG R02381

Enzymes curated in Swiss-Prot (1 proteins, 1 organisms):
- Brassica napus (Rape): Sinapine esterase (Q3ZFI4; experimental; PMID:18036206)

Literature: PMID:18036206
